Complex: Nucleosome, variant HTZ1-HTB2
Organism: Saccharomyces cerevisiae S288C
Complex Portal accession: CPX-1614
Assembly: Heterononamer

Nucleosomes wrap and compact DNA into chromatin, limiting DNA accessibility to the cellular machineries which require DNA as a template. Histones thereby play a central role in transcription regulation, DNA repair, DNA replication and chromosomal stability. The H2A.Z nucleosome acts as a barrier that occludes the transcription start sites at the edge of the nucleosome-free region, potentially keeping promoters in a repressed state. The complex additionally helps position downstream nucleosomes in the coding region. SWR1 (CPX-2122) replaces the canonical H2A/H2B dimer at nucleosomes flanking histone-depleted regions, such as promoters, with the variant histone H2A.Z/H2B dimer.

Properties: 1.65 tight superhelical turns of 147 base pairs of DNA are wrapped around a histone octamer to form the nucleosome core. The H3-H4 heterodimers pair to form a tetramer through interactions of a four-helix bundle (alpha2 and alpha3 of H3 from each dimer). The association of this (H3-H4)2 tetramer with DNA is the first step in nucleosome assembly. Each H2A-H2B heterodimer binds to the (H3-H4)2 tetramer via another, homologous, four-helix bundle (alpha2 and alpha3 from both H2B and H4), joining the H2B and H4 histone folds.

Gene Ontology: nucleosome (GO:0000786); nucleus (GO:0005634); chromatin organization (GO:0006325); regulation of transcription, DNA-templated (GO:0006355)

Components:
double-stranded DNA (CHEBI:4705), 1 copy
HTB2 (Histone H2B.2, UniProt P02294), 2 copies
HHF1 (Histone H4, UniProt P02309), 2 copies
HHT1 (Histone H3, UniProt P61830), 2 copies
HTZ1 (Histone H2A.Z, UniProt Q12692), 2 copies

Evidence: biological system reconstruction evidence based on paralogy evidence used in manual assertion (ECO:0005546)